LATERAL_ROOT_TIP
Arabidopsis thaliana, PlantGSEA

PO:0000027 lateral root tip

Authors: TAIR workers
Collection: PO

Genes (21):
AAP1, ABCB1, CEP2, CLE11, CLE13, CLE17, GRH1, HDG11, HDG12, IDD1, LP1, LTP3, LTP4, LTP5, LTP6, MYB96, NRT1.1, PDX1.1, REF6, STP4, SUT2
